MNXR123482: 3-oxo-C78-alpha-mycolate reductase

Reaction: a 3-oxo-C78-alpha-mycolate-[pks13] + a reduced two electron carrier = a C78-alpha-mycolate-[pks13] + Acceptor
Not balanced or not checked.
Compounds:
- a 3-oxo-C78-alpha-mycolate-[pks13] (MNXM10088; metacycM:3-oxo-C78-alpha-mycolate-pks13), C78H149O2*, charge 0, SMILES [*]C(=O)C(CCCCCCCCCCCCCCCCCCCCCCCCCC)C(=O)CCCCCCCCCCCCCCCC1CC1CCCCCCCCCCC1CC1CCCCCCCCCCCCCCCCCC
- a reduced two electron carrier (MNXM36; metacycM:Donor-H2), H4*, charge 0, SMILES [H][*]([H])([H])[H]
- a C78-alpha-mycolate-[pks13] (MNXM10858; metacycM:C78-alpha-mycolate-pks13), C78H151O2*, charge 0, SMILES [*]C(=O)C(CCCCCCCCCCCCCCCCCCCCCCCCCC)[C@H](O)CCCCCCCCCCCCCCCC1CC1CCCCCCCCCCC1CC1CCCCCCCCCCCCCCCCCC
- Acceptor (MNXM8975; keggC:C00028)
EC numbers: 1.1

The same reaction in each source database:
- MetaCyc RXN1G-1486 (3-oxo-C78-alpha-mycolate reductase): a C78-alpha-mycolate-[pks13] + an oxidized electron carrier <= a 3-oxo-C78-alpha-mycolate-[pks13] + a reduced two electron carrier
